# Thra (thyroid hormone receptor alpha)

Organism: Mus musculus
Source: TRRUST v2
Content: regulatory links found by sentence-based text mining and checked by hand

Activated targets (1):
- Abcd2 (ATP-binding cassette, sub-family D member 2): PMID 18834645

Targets, direction not stated (1):
- Jag1 (jagged 1): PMID 26286942
